A compound

Properties:
* Formula: C26H36O6
* Exact mass: 444.2512
* Mol weight: 444.56

Classification:
* Compounds with biological roles > Steroids > 24-Carbon atoms > Bufanolide derivatives
* Lipids > ST  Sterol lipids > ST01 Sterols > ST0113 Bufanolides and derivatives
* Natural toxins > Venoms > Frog venoms > Bufotoxins

This compound is Bufotalin.
KEGG compound C16923
Also called: 3beta,14,16beta-Trihydroxy-5beta-bufa-20,22-dienolide 16-acetate

Cross-references:
* CAS: 471-95-4
* PubChem: 96023415
* LIPIDMAPS: LMST01130023
* NIKKAJI: J5.948J
